beauvericin
Cricetulus griseus, Comparative Toxicogenomics Database, MeSH C004456

Beauvericin results in increased activity of protein:
- CAT (PMID 26809139)

Beauvericin results in decreased activity of protein:
- GSR (PMID 24613870)

Interactions in context:
- Acetylcysteine inhibits the reaction [beauvericin results in decreased activity of GSR protein] (PMID 24613870)

Effects on cell and tissue processes:
- Acetylcysteine inhibits the reaction [beauvericin results in decreased cell population proliferation], in Ovary, Cell Line (PMID 24613870)
- beauvericin results in decreased cell population proliferation, in Ovary, Cell Line (PMID 24613870)
- beauvericin inhibits the reaction [Acetylcysteine results in increased glutathione biosynthetic process], in Ovary, Cell Line (PMID 24613870)
- beauvericin results in decreased glutathione biosynthetic process, in Ovary, Cell Line (PMID 24613870)
- Acetylcysteine inhibits the reaction [beauvericin results in increased glutathione peroxidase activity], in Ovary, Cell Line (PMID 24613870)
- beauvericin results in increased glutathione peroxidase activity, in Ovary, Cell Line (PMID 24613870)
- Acetylcysteine inhibits the reaction [beauvericin results in increased glutathione transferase activity], in Ovary, Cell Line (PMID 24613870)
- beauvericin results in increased glutathione transferase activity, in Ovary, Cell Line (PMID 24613870)
- beauvericin results in increased positive regulation of apoptotic process, in CHO Cells (PMID 26809139)
- beauvericin results in decreased positive regulation of cell population proliferation, in CHO Cells (PMID 26809139)
- beauvericin results in decreased positive regulation of mitochondrial membrane potential, in CHO Cells (PMID 26809139)
- beauvericin results in decreased positive regulation of mitotic cell cycle phase transition, in CHO Cells (PMID 26809139)
- beauvericin results in increased positive regulation of superoxide dismutase activity, in CHO Cells (PMID 26809139)
